Organism: Homo sapiens

Complexes listed under this subunit:
1. Hemoglobin Bart's complex: [this subunit] x4 [ComplexPortal, PDB; PMID 14755292, 11514664; PDB:1i3e, PDB:1i3d]
2. Hemoglobin Portland-1 Variant 1 complex: HBZ x2, [this subunit] x2 [ComplexPortal; PMID 7543751, 6683087, 11159543, 14755292, 19740759]

Subunit: HBG1